Pathway figure: Artemisinin Attenuates Amyloid-Induced Brain Inflammation and Memory Impairments by Modulating TLR4/NFKB Signaling
Paper: Artemisinin Attenuates Amyloid-Induced Brain Inflammation and Memory Impairments by Modulating TLR4/NF-κB Signaling. Xia Zhao, et al. Int J Mol Sci. 2022 Jun;23(11):6354. PMC9181281, F10
Text mining of the figure suggests these Homo sapiens genes: TLR4, MT-CO2, IL6
Text mining of the figure suggests these Mus musculus genes: Tlr4, mt-Co2, Il6

Caption: The possible mechanism of Artemisinin against neuroinflammation in AD. Aβ1–42 stimulated microglial receptor TLR4 to activate the IκBα/NF-κB signaling pathway, resulting in the massive expression of intracellular inflammatory factors (IL-6, TNF-α, IL-1β) and an increase in the level of ROS(COX2, iNOS). While Artemisinin pretreatment suppressed the activation of the TLR4/IκBα/NF-κB pathway and reduced the release of inflammatory factors, which in turn protects nerve cells from damage by improving the inflammatory environment in the brain.
